A KEGG ortholog group

Pathways
  Autophagy - other (map04136)
  Mitophagy - animal (map04137)
  Autophagy - yeast (map04138)
  Autophagy - animal (map04140)
  Phagosome (map04145)
  Apoptosis - multiple species (map04215)
  Apelin signaling pathway (map04371)
  Alzheimer disease (map05010)
  Amyotrophic lateral sclerosis (map05014)
  Huntington disease (map05016)
  Spinocerebellar ataxia (map05017)
  Pathways of neurodegeneration - multiple diseases (map05022)
  Shigellosis (map05131)
  Kaposi sarcoma-associated herpesvirus infection (map05167)

Functional classification
  KEGG Orthology (KO) > Brite Hierarchies > Protein families: genetic information processing > Membrane trafficking
  KEGG Orthology (KO) > Brite Hierarchies > Protein families: genetic information processing > Mitochondrial biogenesis
  Membrane trafficking > Autophagy > Autophagosome formation proteins > PI3K complex
  Mitochondrial biogenesis > Mitochondrial quality control factors > Mitophagy factors > Autophagy-related proteins

Name of this ortholog: beclin
KEGG ortholog K08334
Symbol: BECN, VPS30, ATG6

Genes in model organisms
  Homo sapiens (human): BECN2, BECN1
  Mus musculus (house mouse): Becn1
  Drosophila melanogaster (fruit fly): Atg6
  Caenorhabditis elegans (nematode): bec-1
  Saccharomyces cerevisiae (budding yeast): VPS30
  Arabidopsis thaliana (thale cress): ATG6
  Rattus norvegicus (rat): Becn1
  Danio rerio (zebrafish): becn1
  Schizosaccharomyces pombe (fission yeast): atg6
  Oryza sativa japonica (Japanese rice): 4324394, 4333557, 9271973

References
  Cianfanelli V et al. AMBRA1 and BECLIN 1 interplay in the crosstalk between autophagy and cell proliferation. Cell Cycle 14:959-63 (2015) doi:10.1080/15384101.2015.1021526
  Liang XH et al. Protection against fatal Sindbis virus encephalitis by beclin, a novel Bcl-2-interacting protein. J Virol 72:8586-96 (1998) PMID:9765397
